Amino acid signals mediate the mTORC1 pathway and autophagy
Autophagy: The Last Defense against Cellular Nutritional Stress. Long He, et al. Adv Nutr. 2018 Jul;9(4):493-504. PMC6054220, FIGURE 3

Amino acid signals mediate the mTORC1 pathway and autophagy. Amino acids control the metabolic status of cells via the mTORC1 pathway. Withdrawal of amino acids will eliminate mTORC1 activity, which will trigger autophagy. Arginine, leucine, and glutamine are 3 amino acids that strongly regulate mTORC1 and autophagy through different pathways. Arginine can bind to CASTOR1 homodimer, which will cause CASTOR1 to be released from the GATOR2 complex to activate the GATOR2 complex. The activated GATOR2 will inhibit the GATOR1 complex, which will activate mTORC1. Leucine activates mTORC1 by activating the GATOR2 complex via inhibition of Sestrin associated with GATOR2. Glutamine has a different way to activate mTORC1, via ARF1 other than GATOR2/Rag GTPase and Ragulator. ARF1, adenosine diphosphate ribosylation factor-1 GTPase; CASTOR1, cellular arginine sensor for mTORC1; GATOR, GTPase activating proteins toward Rags; LC3, microtubule-associated protein 1A/1B-light chain 3; mTORC1, mammalian target of rapamycin complex 1; Rheb, Ras homolog enriched in brain; SLC, solute carrier; V-ATPase, vacuolar type H+-ATPase.

Text mining of the figure suggests these Homo sapiens genes: MAP1LC3A, C3, RRAGA, RHEB
